mitochondrial small ribosomal subunit assembly (Dmel)
Organism: Drosophila melanogaster
Type: Gene Ontology causal activity model
This model is based on human mitochondrial small ribsome assembly in PMID:37169615 and PMID:36482135. CG3862 is orthologous to human RCC1L - GEF and RNA binding, contributes to assembly of large and small SUs, but functional aspect of this unknown so left unconnected. PMID: 32735630
Gene products: CG10914, CG13126, CG14683, CG15916, CG3862, CG7488, Nsun4, beg, mIF3, mt:srRNA, mtTFB1

Activities in causal order:
1. RNA folding chaperone, enabled by CG7488 [sequence similarity: GO_REF:0000024]
   input: mt:srRNA [GO_REF:0000024]
   occurs in: mitochondrial matrix [GO_REF:0000024]
   part of: ribosomal small subunit assembly [GO_REF:0000024]
   is constitutively upstream of step 5 (CG15916 ribosomal small subunit binding) [biological aspect of ancestor: GO_REF:0000033]; step 3 (beg RNA folding chaperone) [author statement supported by traceable reference: PMID 38042949]

2. RNA folding chaperone, enabled by CG10914 [sequence similarity: GO_REF:0000024]
   input: mt:srRNA [GO_REF:0000024]
   occurs in: mitochondrial matrix [GO_REF:0000024]
   part of: mitochondrial small ribosomal subunit assembly [GO_REF:0000024]
   is constitutively upstream of step 3 (beg RNA folding chaperone) [sequence similarity: GO_REF:0000024]

3. RNA folding chaperone, enabled by beg [sequence similarity: GO_REF:0000024]
   input: mt:srRNA [GO_REF:0000024]
   occurs in: mitochondrial matrix [GO_REF:0000111]
   part of: mitochondrial small ribosomal subunit assembly [GO_REF:0000024]

4. mitochondrial ribosome binding, enabled by CG13126 [sequence similarity: GO_REF:0000024]
   occurs in: mitochondrial matrix [GO_REF:0000024]
   part of: mitochondrial small ribosomal subunit assembly [GO_REF:0000024]
   is constitutively upstream of step 5 (CG15916 ribosomal small subunit binding) [sequence similarity: GO_REF:0000024]

5. ribosomal small subunit binding, enabled by CG15916 [sequence similarity: GO_REF:0000024]
   occurs in: mitochondrial matrix [GO_REF:0000024]
   part of: mitochondrial small ribosomal subunit assembly [GO_REF:0000024]
   directly positively regulates (+) step 6 (mtTFB1 rRNA (adenine-N6,N6-)-dimethyltransferase activity) [sequence similarity: GO_REF:0000024]
   is constitutively upstream of step 9 (mIF3 ribosomal small subunit binding) [sequence similarity: GO_REF:0000024]

6. rRNA (adenine-N6,N6-)-dimethyltransferase activity, enabled by mtTFB1 [evidence: GO_REF:0000002]
   input: mt:srRNA [GO_REF:0000024]
   occurs in: mitochondrial matrix [GO_REF:0000024]
   part of: rRNA methylation (part of mitochondrial small ribosomal subunit assembly) [GO_REF:0000033]
   is causally upstream of, positive effect (+) step 8 (CG14683 rRNA (cytosine-N4-)-methyltransferase activity) [evidence: GO_REF:0000002]; step 7 (Nsun4 rRNA (cytosine-C5-)-methyltransferase activity) [evidence: GO_REF:0000002]

7. rRNA (cytosine-C5-)-methyltransferase activity, enabled by Nsun4 [author statement supported by traceable reference: PMID 41188020]
   input: mt:srRNA [GO_REF:0000024]
   occurs in: mitochondrial matrix [GO_REF:0000024]
   part of: mitochondrial small ribosomal subunit assembly [GO_REF:0000024]
   is causally upstream of, positive effect (+) step 9 (mIF3 ribosomal small subunit binding) [author statement supported by traceable reference: PMID 41188020]

8. rRNA (cytosine-N4-)-methyltransferase activity, enabled by CG14683 [sequence similarity: GO_REF:0000024]
   input: mt:srRNA [GO_REF:0000024]
   occurs in: mitochondrial matrix [GO_REF:0000024]
   part of: mitochondrial small ribosomal subunit assembly [GO_REF:0000024]
   is constitutively upstream of step 9 (mIF3 ribosomal small subunit binding) [sequence similarity: GO_REF:0000024]

9. ribosomal small subunit binding, enabled by mIF3 [sequence similarity: GO_REF:0000024]
   input: mitochondrial small ribosomal subunit [PMID 27494710]
   occurs in: mitochondrial matrix [GO_REF:0000111]
   part of: mitochondrial translational initiation [GO_REF:0000024]

10. guanyl-nucleotide exchange factor activity, enabled by CG3862 [sequence similarity: GO_REF:0000024]
   occurs in: mitochondrial matrix [GO_REF:0000024]
   part of: mitochondrial small ribosomal subunit assembly [GO_REF:0000024]